L-histidine degradation into L-glutamate in Bacillus anthracis (strain CDC 684 / NRRL 3495)

Class: Amino-acid degradation

Sub-pathway: N-formimidoyl-L-glutamate from L-histidine
Step 1 of 3: Histidine ammonia-lyase, gene hutH (BAMEG_0922), UniProt C3L982, EC 4.3.1.3
  L-histidine = trans-urocanate + NH4(+) [RHEA:21232]
  Location: Cytoplasm
  Evidence for the pathway: by sequence model
Step 2 of 3: Urocanate hydratase, gene hutU (BAMEG_0923), UniProt C3L983, EC 4.2.1.49
  4-imidazolone-5-propanoate = trans-urocanate + H2O [RHEA:13101]
  Cofactors: NAD(+)
  Location: Cytoplasm
  Evidence for the pathway: by sequence model
Step 3 of 3: Imidazolonepropionase, gene hutI (BAMEG_0924), UniProt C3L984, EC 3.5.2.7
  4-imidazolone-5-propanoate + H2O = N-formimidoyl-L-glutamate [RHEA:23660]
  Cofactors: Zn(2+), Fe(3+)
  Location: Cytoplasm
  Function: Catalyzes the hydrolytic cleavage of the carbon-nitrogen bond in imidazolone-5-propanoate to yield N-formimidoyl-L-glutamate. It is the third step in the universal histidine degradation pathway.
  Evidence for the pathway: by sequence model
